Organism: Acidovorax avenae subsp. citrulli AAC00-1
Source: RegPrecise 3
Regulator type: Transcription factor
Size: 7 genes in 1 operons
Method: comparative genomics reconstruction; positions are relative to the first gene's start codon

Regulated operons:
Operon PF01810-PF00892-COG1167-Bpro_4241-phzF-Aave_4440-Aave_4441
  Site: GAACTGTGTTG-(10)-CGGCACAGTTC-(15)-TGTCTGTATTG-(0)-GCACTGTAGCG at -130 (score 15.1)
  PF01810 (Aave_4435): Transporter, LysE family
  PF00892 (Aave_4436): Permease of the drug/metabolite transporter (DMT) superfamily
  COG1167 (Aave_4437): Aspartate aminotransferase (AspB-4) (EC 2.6.1.1)
  Bpro_4241 (Aave_4438): Glutathione S-transferase domain protein
  phzF (Aave_4439): Phenazine biosynthesis protein PhzF
  Aave_4440: Riboflavin-specific deaminase
  Aave_4441: Pyridoxal-5'-phosphate-dependent enzyme, threonine dehydratase (EC 4.3.1.19)

Regulon: Daci_0595 regulon
Biological process: Metabolite transport
Regulator family: GntR/MocR
Regulator locus tag: Aave_4434
Regulog: Daci_0595 - Comamonadaceae
